nicotianamine:2-oxoglutarate aminotransferase; nicotianamine transaminase
KEGG reaction R07277

[Equation]
Nicotianamine + 2-Oxoglutarate <=> 3''-Deamino-3''-oxonicotianamine + L-Glutamate

[Compounds]
  L-Glutamate (C00025, C5H9NO4)
  2-Oxoglutarate (C00026, C5H6O5)
  Nicotianamine (C05324, C12H21N3O6)
  3''-Deamino-3''-oxonicotianamine (C15486, C12H18N2O7)

[Substrate-product pairs]
  L-Glutamate / 2-Oxoglutarate (RC00006)
  Nicotianamine / 3''-Deamino-3''-oxonicotianamine (RC00006)

[Pathways]
  Biosynthesis of various plant secondary metabolites (map00999)
  Metabolic pathways (map01100)
  Biosynthesis of secondary metabolites (map01110)

[Modules]
  Mugineic acid biosynthesis, methionine => 3-epihydroxymugineic acid (M00953)

[Enzymes]
  nicotianamine aminotransferase (EC 2.6.1.80)

[Orthologs]
  nicotianamine aminotransferase (NAAT, K14271)

[Cross-references]
  RHEA: 22107
